Organism: Homo sapiens

Steps, following the curated links (steps without a link are placed after those that make their inputs):

Reaction 1: POMGNT1 transfers GlcNAc from UDP-GlcNAc to Man-O-Ser-DAG1
2 UDP-GlcNAc + Core M3-DAG1 -> Core M1,3-DAG1 + 2 H+ + 2 UDP
Compartment: Golgi lumen
Catalysed by: POMGNT1:Mn2+ [Golgi membrane], acetylglucosaminyltransferase activity (EC 2.4.1)
Golgi membrane resident protein O-linked-mannose beta-1,2-N-acetylglucosaminyltransferase 1 (POMGNT1; MIM:606822) mediates the transfer of N-acetylglucosaminyl (GlcNAc) residues to mannosylated proteins in the Golgi lumen. It can transfer GlcNAc to mannose-O-serine-dystroglycan (Man-DAG1) with a beta-1,2 linkage. Defects in POMGNT1 result in disrupted glycosylation of DAG1 and can cause congenital muscular dystrophy-dystroglycanopathies of varying severity (Yoshida et al. 2001).
Where:
  UDP-GlcNAc = UDP-N-acetyl-alpha-D-glucosamine(2-)
  Core M3-DAG1: with O-mannosyl-L-threonine at 367, O-mannosyl-L-threonine at 423, O-mannosyl-L-threonine at 481
  Core M1,3-DAG1: with O-mannosyl-L-threonine at 423, O-mannosyl-L-threonine at 367, O-mannosyl-L-threonine at 481
  POMGNT1:Mn2+ = complex of Mn2+, POMGNT1
PMID: 11709191
Follows, from another pathway: Glycosylated alpha-DAG1 localizes to Golgi
Followed by: step 2

Reaction 2: MGAT5B transfers GlcNAc from UDP-GlcNAc to GlcNAc-Man-DAG1
Core M1,3-DAG1 + UDP-GlcNAc -> Core M1,2,3-DAG1 + H+ + UDP
Compartment: Golgi lumen
Catalysed by: MGAT5B:Mn2+ [Golgi membrane], alpha-1,6-mannosylglycoprotein 6-beta-N-acetylglucosaminyltransferase activity (EC 2.4.1.155)
A core M1 structure (Gal-beta1,4-GlcNAc-beta1,2-mannosyl glycan) on alpha-dystroglycan (DAG1) is the starting point for a core M2 structure, initiated by beta1,6-linked GlcNAc extension of M1. The Golgi membrane-associated protein alpha-1,6-mannosylglycoprotein 6-beta-N-acetylglucosaminyltransferase B (MGAT5B, aka GNT-Vb) catalyses the transfer of GlcNAc to core M1 (GlcNAc1,2-mannose) as a beta-1,6 linkage (Inamori et al. 2003). Core M2 glycans play a role in neural cell adhesion and migration.
Where:
  Core M1,2,3-DAG1: with O-mannosyl-L-threonine at 423, O-mannosyl-L-threonine at 481, O-mannosyl-L-threonine at 367
  MGAT5B:Mn2+ = complex of MGAT5B, Mn2+
PMID: 12941944
Leads on, in another pathway, to: FKTN transfers RboP to GalNAc-GlcNAc-ManP-DAG1

Reaction 3: POMT1:POMT2 transfers Man from Dol-P-Man to DAG1(30-653)
3 DOLP-Man [lumenal side of endoplasmic reticulum membrane] + DAG1(30-653) [endoplasmic reticulum lumen] -> 3 DOLP [lumenal side of endoplasmic reticulum membrane] + Man-DAG1 {O-mannosyl-L-threonine at 367, O-mannosyl-L-threonine at 423, O-mannosyl-L-threonine at 481} [endoplasmic reticulum lumen] + 3 H+ [endoplasmic reticulum lumen]
Catalysed by: POMT1:POMT2 [endoplasmic reticulum membrane], dolichyl-phosphate-mannose-protein mannosyltransferase activity (EC 2.4.1.109)
Co-expression of both protein O-mannosyl-transferases 1 and 2 (POMT1 and POMT2; CAZy family GT39) is necessary for enzyme activity (Manya et al. 2004), that is mediating the transfer of mannosyl residues to the hydroxyl group of threonine residues of proteins such as alpha-dystroglycan (DAG1; MIM:128239). This process occurs in the ER lumen and both POMT isozymes are ER membrane residents. O-Mannosyl residues are also called M0.
DAG1 is a cell surface protein that plays an important role in the assembly of the extracellular matrix in muscle, brain, and peripheral nerves by linking the basal lamina to cytoskeletal proteins. Defects in POMT2 (MIM:607439) results in defective glycosylation of DAG1 and can cause severe congenital muscular dystrophy dystroglycanopathies ranging from a severe type A, MDDGA2 (brain and eye abnormalities; MIM:613150), through a less severe type B, MDDGB2 (congenital form with mental retardation; MIM:613156) to a milder type C, MDDGC2 (limb girdle form; MIM:603158) (Bertini et al. 2011, Wells 2013). Analogously, mutations in POMT1 can lead to the muscular dystrophy-dystroglycanopathies MDDGA1 (MIM:236670; Beltran-Valero de Bernabe et al., 2002), MDDGB1 (MIM:613155; van Reeuwijk et al., 2006), MDDGC1 (MIM:609308; Balci et al., 2005).
Where:
  DOLP-Man = dolichyl beta-D-mannosyl phosphate(1-)
  DOLP = dolichyl phosphate(2-)
  POMT1:POMT2 = complex of POMT1, POMT2
PMID: 23329833, 22172424, 15792865, 16575835, 12369018, 14699049
Follows, from another pathway: Autoproteolysis of DAG1 to alpha and beta chains; Reorientation of dolichyl phosphate D-mannose in the endoplasmic reticulum membrane
Leads on, in another pathway, to: FKTN transfers RboP to GalNAc-GlcNAc-ManP-DAG1; POMGNT2 transfers GlcNAc to Man-DAG1

Participating genes (5): DAG1, MGAT5B, POMGNT1, POMT1, POMT2

These steps make up the pathway: DAG1 core M2 glycosylations
Reactome R-HSA-8932504; GO: protein O-linked glycosylation (GO:0006493)

Part of: DAG1 glycosylations

Core M2 glycans are initiated by beta-1,6-linked GlcNAc extension of core M1 glycans. These structures are primarily found in brain and prostate tissue and account for no more than 5% of brain protein-linked O-glycans. M2 structures play a role in neural cell adhesion and migration (Praissman & Wells 2014; Endo, 2019).
PMID: 24786756, 30643095